RCAN1 (regulator of calcineurin 1)
Homo sapiens, OmniPath curated transcription factor targets

Targets, with the resources that list them (1):
- DDX25 (DEAD-box helicase 25): KEGG
